iNF517: Folate Metabolism
Organism: Lactococcus lactis subsp. cremoris MG1363
20 reactions and 15 genes.

reaction | equation | compartment | EC | gene rule | PMID
ADCS: 4-amino-4-deoxychorismate synthase | Chorismate + L-Glutamine => 4-amino-4-deoxychorismate + L-Glutamate | cytosol | 2.6.1.85 | LLMG_RS05855 and LLMG_RS05860 | -
ADCL: 4-aminobenzoate synthase | 4-amino-4-deoxychorismate => 4-Aminobenzoate + H+ + Pyruvate | cytosol | 4.1.3.38 | LLMG_RS05855 and LLMG_RS05860 | -
FOLD3: Dihydropteroate synthase | 2 Amino 4 hydroxy 6 hydroxymethyl 7 8 dihydropteridine diphosphate + 4-Aminobenzoate => Dihydropteroate + Diphosphate | cytosol | 2.5.1.15 | LLMG_RS06770 | -
DHFS: Dihydrofolate synthase | ATP + Dihydropteroate + L-Glutamate => ADP + 7,8-Dihydrofolate + H+ + Phosphate | cytosol | 6.3.2.12, 6.3.2.17 | LLMG_RS06760 | -
DHFR: Dihydrofolate reductase | 7,8-Dihydrofolate + H+ + NADPH <=> NADP+ + 5,6,7,8-Tetrahydrofolate | cytosol | 1.5.1.3 | LLMG_RS06800 | -
AICART: Phosphoribosylaminoimidazolecarboxamide formyltransferase | 10-Formyltetrahydrofolate + 5-Amino-1-(5-Phospho-D-ribosyl)imidazole-4-carboxamide <=> 5-Formamido-1-(5-phospho-D-ribosyl)imidazole-4-carboxamide + 5,6,7,8-Tetrahydrofolate | cytosol | 2.1.2.3 | LLMG_RS05055 | -
FTHFLi: Formate-tetrahydrofolate ligase | ATP + Formate + 5,6,7,8-Tetrahydrofolate => 10-Formyltetrahydrofolate + ADP + Phosphate | cytosol | 6.3.4.3 | LLMG_RS08030 | -
FMETTRS_1: Methionyl tRNA formyltransferase | 10-Formyltetrahydrofolate + L-Methionyl-tRNA (Met) => N-Formylmethionyl-tRNA + 5,6,7,8-Tetrahydrofolate | cytosol | 2.1.2.9 | LLMG_RS10745 | -
GARFT: Phosphoribosylglycinamide formyltransferase | 10-Formyltetrahydrofolate + N1-(5-Phospho-D-ribosyl)glycinamide <=> N2-Formyl-N1-(5-phospho-D-ribosyl)glycinamide + H+ + 5,6,7,8-Tetrahydrofolate | cytosol | 2.1.2.2 | LLMG_RS05025 | -
GHMT2r: Glycine hydroxymethyltransferase, reversible | L-Serine + 5,6,7,8-Tetrahydrofolate <=> Glycine + H2O + 5,10-Methylenetetrahydrofolate | cytosol | 2.1.2.1 | glyA | -
MTHFR3: 5 10 methylenetetrahydrofolatereductase  NADPH | 2 H+ + 5,10-Methylenetetrahydrofolate + NADPH <=> 5-Methyltetrahydrofolate + NADP+ | cytosol | 1.5.1.20 | LLMG_RS06195 | -
MTHFD: Methylenetetrahydrofolate dehydrogenase (NADP) | 5,10-Methylenetetrahydrofolate + NADP+ <=> 5,10-Methenyltetrahydrofolate + NADPH | cytosol | 1.5.1.5 | LLMG_RS08520 | -
MTHFC: Methenyltetrahydrofolate cyclohydrolase | H2O + 5,10-Methenyltetrahydrofolate <=> 10-Formyltetrahydrofolate + H+ | cytosol | 3.5.4.9, 1.5.1.15 | LLMG_RS08520 | -
THFGLUS: TetrahydrofolateL glutamate gamma ligase  ADP forming | ATP + L-Glutamate + 5,6,7,8-Tetrahydrofolate <=> ADP + H+ + Phosphate + Tetrahydrofolyl Glu 2 | cytosol | 6.3.2.17 | LLMG_RS06760 | -
FOLR2: Folate reductase | Folate + NADPH <=> 7,8-Dihydrofolate + NADP+ | cytosol | 1.5.1.3 | LLMG_RS06800 | -
FTHFCL_1: 5 formyltetrahydrofolate cyclo ligase | 5 Formyltetrahydrofolate + ATP => ADP + 5,10-Methenyltetrahydrofolate + Phosphate | cytosol | - | LLMG_RS00960 | -
GTPCI: GTP cyclohydrolase I | GTP + H2O => 2-Amino-4-hydroxy-6-(erythro-1,2,3-trihydroxypropyl)dihydropteridine triphosphate + Formate + H+ | cytosol | 3.5.4.16 | LLMG_RS06775 | -
unkFol: Unk 49 | 2-Amino-4-hydroxy-6-(erythro-1,2,3-trihydroxypropyl)dihydropteridine triphosphate + 2 H2O => Dihydroneopterin + H+ + Phosphate + Diphosphate | cytosol | - | - | -
DHNPA_1: Dihydroneopterin aldolase | Dihydroneopterin => 2 Amino 4 hydroxy 6 hydroxymethyl 7 8 dihydropteridine + Glycolaldehyde | cytosol | - | LLMG_RS06780 | -
HPPK: 2-amino-4-hydroxy-6-hydroxymethyldihydropteridine diphosphokinase | 2 Amino 4 hydroxy 6 hydroxymethyl 7 8 dihydropteridine + ATP => 2 Amino 4 hydroxy 6 hydroxymethyl 7 8 dihydropteridine diphosphate + AMP + H+ | cytosol | - | LLMG_RS06775 | -

Genes: LLMG_RS05855, LLMG_RS05860, LLMG_RS05055, LLMG_RS06800, LLMG_RS06760, LLMG_RS06780, LLMG_RS06770, LLMG_RS10745, LLMG_RS00960, LLMG_RS08030, LLMG_RS05025, glyA, LLMG_RS06775, LLMG_RS06195, LLMG_RS08520